EC 1.13.12.11: methylphenyltetrahydropyridine N-monooxygenase (BRENDA)
Class: Oxidoreductases > Acting on single donors with incorporation of molecular oxygen (oxygenases) > With incorporation of one atom of oxygen (internal monooxygenases or internal mixed-function oxidases)
deleted, activity due to EC 1.14.13.8, flavin-containing monooxygenase